EC 1.1.1.328: nicotine blue oxidoreductase

Class: Oxidoreductases (EC 1.-.-.-) > Acting on the CH-OH group of donors (EC 1.1.-.-) > With NAD(+) or NADP(+) as acceptor (EC 1.1.1.-)
Reaction catalysed:
- 3,3'-bipyridine-2,2',5,5',6,6'-hexol + NADP(+) = (E)-2,2',5,5'-tetrahydroxy-6H,6'H-(3,3'-bipyridinylidene)-6,6'-dione + NADPH + 3 H(+)
- 3,3'-bipyridine-2,2',5,5',6,6'-hexol + NAD(+) = (E)-2,2',5,5'-tetrahydroxy-6H,6'H-(3,3'-bipyridinylidene)-6,6'-dione + NADH + 3 H(+)
Rhea reactions: 3,3'-bipyridine-2,2',5,5',6,6'-hexol + NAD(+) = (E)-2,2',5,5'-tetrahydroxy-6H,6'H-(3,3'-bipyridinylidene)-6,6'-dione + NADH + 3 H(+) (RHEA:34023); 3,3'-bipyridine-2,2',5,5',6,6'-hexol + NADP(+) = (E)-2,2',5,5'-tetrahydroxy-6H,6'H-(3,3'-bipyridinylidene)-6,6'-dione + NADPH + 3 H(+) (RHEA:34027)
Comments:
- The enzyme, characterized from the nicotine degrading bacterium Arthrobacter nicotinovorans, catalyzes the reduction of 'nicotine blue' to its hydroquinone form (the opposite direction from that shown).
- Nicotine blue is the name given to the compound formed by the autocatalytic condensation of two molecules of 2,3,6-trihydroxypyridine, an intermediate in the nicotine degradation pathway.
- The main role of the enzyme may be to prevent the intracellular formation of nicotine blue semiquinone radicals, which by redox cycling would lead to the formation of toxic reactive oxygen species.
- The enzyme possesses a slight preference for NADH over NADPH.
Cofactors recorded on its proteins: FMN (1)
Pathways recorded on its proteins:
- Alkaloid degradation; nicotine degradation (1)

Swiss-Prot proteins (1 in 1 organisms):
- Paenarthrobacter nicotinovorans (Arthrobacter nicotinovorans): nboR (Q93NF6)
